The PHB metabolic pathway, consisting of A) metabolite structures, involved enzymes, cofactors and B) the genes and regulatory sequences in the integrative vector YIpAGS2 in a schematic representation
Engineering of Saccharomyces cerevisiae for the production of poly-3-d-hydroxybutyrate from xylose. Anders G Sandström, et al. AMB Express. 2015;5:14. PMC4385036, Figure 1

Possible Homo sapiens genes, matched automatically to the figure's text: TEAD1
